MNXR205380: reaction in the MetaNetX namespace

Reaction: (9E)-myristelaidoyl-CoA(4-) (MNXM1103804) + (S)-carnitine (MNXM1105736) = CoA (MNXM727276) + O-tetradecanoyl-(R)-carnitine (MNXM83844)
Not balanced or not checked.
Compounds:
- (9E)-myristelaidoyl-CoA(4-) (MNXM1103804; chebi:234365), C35H56N7O17P3S, charge -4, SMILES CCCC/C=C/CCCCCCCC(=O)SCCNC(=O)CCNC(=O)[C@H](O)C(C)(C)COP(=O)([O-])OP(=O)([O-])OC[C@H]1O[C@@H](N2C=NC3=C2N=CN=C3N)[C@H](O)[C@@H]1OP(=O)([O-])[O-]
- (S)-carnitine (MNXM1105736; chebi:11060), C7H15NO3, charge 0, SMILES C[N+](C)(C)C[C@@H](O)CC(=O)[O-]
- CoA (MNXM727276; chebi:57287), C21H32N7O16P3S, charge -4, SMILES CC(C)(COP(=O)([O-])OP(=O)([O-])OC[C@H]1O[C@@H](N2C=NC3=C2N=CN=C3N)[C@H](O)[C@@H]1OP(=O)([O-])[O-])[C@@H](O)C(=O)NCCC(=O)NCCS
- O-tetradecanoyl-(R)-carnitine (MNXM83844; chebi:84634), C21H41NO4, charge 0, SMILES CCCCCCCCCCCCCC(=O)O[C@H](CC(=O)[O-])C[N+](C)(C)C

The same reaction in each source database:
- VMH HMR_2611: 2 h + L-Carnitine + 9E-Tetradecenoyl Coenzyme A => Coenzyme A + tetradecanoyl carnitine
- VMH HMR_2613: 2 h + L-Carnitine + 9E-Tetradecenoyl Coenzyme A => Coenzyme A + tetradecanoyl carnitine
- VMH HMR_2794: 2 h + L-Carnitine + 9E-Tetradecenoyl Coenzyme A => Coenzyme A + tetradecanoyl carnitine
